Organism: Escherichia fergusonii (strain ATCC 35469 / DSM 13698 / CCUG 18766 / IAM 14443 / JCM 21226 / LMG 7866 / NBRC 102419 / NCTC 12128 / CDC 0568-73)

Sub-pathway: (S)-dihydroorotate from bicarbonate
Step 2 of 3: Aspartate carbamoyltransferase catalytic subunit, gene pyrB (EFER_4327), UniProt B7LMR8, EC 2.1.3.2
  carbamoyl phosphate + L-aspartate = N-carbamoyl-L-aspartate + phosphate + H(+) [RHEA:20013]
  Evidence for the pathway: by sequence model
Step 3 of 3: Dihydroorotase, gene pyrC (EFER_1867), UniProt B7LT74, EC 3.5.2.3
  (S)-dihydroorotate + H2O = N-carbamoyl-L-aspartate + H(+) [RHEA:24296]
  Cofactors: Zn(2+)
  Function: Catalyzes the reversible cyclization of carbamoyl aspartate to dihydroorotate.
  Evidence for the pathway: by sequence model

Sub-pathway: orotate from (S)-dihydroorotate (quinone route)
Step 1 of 1: Dihydroorotate dehydrogenase (quinone), gene pyrD (EFER_1082), UniProt B7LNV5, EC 1.3.5.2
  (S)-dihydroorotate + a quinone = orotate + a quinol [RHEA:30187]
  Cofactors: FMN
  Location: Cell membrane; Peripheral membrane protein
  Evidence for the pathway: by sequence model

Sub-pathway: UMP from orotate
Step 1 of 2: Orotate phosphoribosyltransferase, gene pyrE (EFER_3934), UniProt B7LVK4, EC 2.4.2.10
  orotidine 5'-phosphate + diphosphate = orotate + 5-phospho-alpha-D-ribose 1-diphosphate [RHEA:10380]
  Cofactors: Mg(2+)
  Function: Catalyzes the transfer of a ribosyl phosphate group from 5-phosphoribose 1-diphosphate to orotate, leading to the formation of orotidine monophosphate (OMP).
  Evidence for the pathway: by sequence model
Step 2 of 2: Orotidine 5'-phosphate decarboxylase, gene pyrF (EFER_1673), UniProt B7LRZ7, EC 4.1.1.23
  orotidine 5'-phosphate + H(+) = UMP + CO2 [RHEA:11596]
  Function: Catalyzes the decarboxylation of orotidine 5'-monophosphate (OMP) to uridine 5'-monophosphate (UMP).
  Evidence for the pathway: by sequence model

Pathway: UMP biosynthesis via de novo pathway (pyrimidine metabolism) in Escherichia fergusonii (strain ATCC 35469 / DSM 13698 / CCUG 18766 / IAM 14443 / JCM 21226 / LMG 7866 / NBRC 102419 / NCTC 12128 / CDC 0568-73).
